Organism: Rhizobium etli (strain ATCC 51251 / DSM 11541 / JCM 21823 / NBRC 15573 / CFN 42)

Sub-pathway: 5-amino-1-(5-phospho-D-ribosyl)imidazole from N(2)-formyl-N(1)-(5-phospho-D-ribosyl)glycinamide
Step 1 of 2: Phosphoribosylformylglycinamidine synthase subunit PurL, gene purL (RHE_CH02286), UniProt Q2K7X0, EC 6.3.5.3
  N(2)-formyl-N(1)-(5-phospho-beta-D-ribosyl)glycinamide + L-glutamine + ATP + H2O = 2-formamido-N(1)-(5-O-phospho-beta-D-ribosyl)acetamidine + L-glutamate + ADP + phosphate + H(+) [RHEA:17129]
  Location: Cytoplasm
  Function: Part of the phosphoribosylformylglycinamidine synthase complex involved in the purines biosynthetic pathway. Catalyzes the ATP-dependent conversion of formylglycinamide ribonucleotide (FGAR) and glutamine to yield formylglycinamidine ribonucleotide (FGAM) and glutamate. The FGAM synthase complex is composed of three subunits. PurQ produces an ammonia molecule by converting glutamine to glutamate. PurL transfers the ammonia molecule to FGAR to form FGAM in an ATP-dependent manner. PurS interacts with PurQ and PurL and is thought to assist in the transfer of the ammonia molecule from PurQ to PurL.
  Evidence for the pathway: by sequence model
Step 1 of 2: Phosphoribosylformylglycinamidine synthase subunit PurQ, gene purQ (RHE_CH02281), UniProt Q2K7X5, EC 6.3.5.3, 3.5.1.2
  N(2)-formyl-N(1)-(5-phospho-beta-D-ribosyl)glycinamide + L-glutamine + ATP + H2O = 2-formamido-N(1)-(5-O-phospho-beta-D-ribosyl)acetamidine + L-glutamate + ADP + phosphate + H(+) [RHEA:17129]
  L-glutamine + H2O = L-glutamate + NH4(+) [RHEA:15889]
  Location: Cytoplasm
  Function: Part of the phosphoribosylformylglycinamidine synthase complex involved in the purines biosynthetic pathway. Catalyzes the ATP-dependent conversion of formylglycinamide ribonucleotide (FGAR) and glutamine to yield formylglycinamidine ribonucleotide (FGAM) and glutamate. The FGAM synthase complex is composed of three subunits. PurQ produces an ammonia molecule by converting glutamine to glutamate. PurL transfers the ammonia molecule to FGAR to form FGAM in an ATP-dependent manner. PurS interacts with PurQ and PurL and is thought to assist in the transfer of the ammonia molecule from PurQ to PurL.
  Evidence for the pathway: by sequence model
Step 2 of 2: Phosphoribosylformylglycinamidine cyclo-ligase, gene purM (RHE_CH01488), UniProt Q2KA45, EC 6.3.3.1
  2-formamido-N(1)-(5-O-phospho-beta-D-ribosyl)acetamidine + ATP = 5-amino-1-(5-phospho-beta-D-ribosyl)imidazole + ADP + phosphate + H(+) [RHEA:23032]
  Location: Cytoplasm
  Evidence for the pathway: by sequence model

Sub-pathway: 5-formamido-1-(5-phospho-D-ribosyl)imidazole-4-carboxamide from 5-amino-1-(5-phospho-D-ribosyl)imidazole-4-carboxamide (10-formyl THF route)
Step 1 of 1: Bifunctional purine biosynthesis protein PurH, gene purH (RHE_CH04107), UniProt Q2K2T6, EC 2.1.2.3, 3.5.4.10
  (6R)-10-formyltetrahydrofolate + 5-amino-1-(5-phospho-beta-D-ribosyl)imidazole-4-carboxamide = 5-formamido-1-(5-phospho-D-ribosyl)imidazole-4-carboxamide + (6S)-5,6,7,8-tetrahydrofolate [RHEA:22192]
  IMP + H2O = 5-formamido-1-(5-phospho-D-ribosyl)imidazole-4-carboxamide [RHEA:18445]
  Evidence for the pathway: by sequence model

Sub-pathway: IMP from 5-formamido-1-(5-phospho-D-ribosyl)imidazole-4-carboxamide
Step 1 of 1: Bifunctional purine biosynthesis protein PurH, gene purH (RHE_CH04107), UniProt Q2K2T6, EC 2.1.2.3, 3.5.4.10
  (6R)-10-formyltetrahydrofolate + 5-amino-1-(5-phospho-beta-D-ribosyl)imidazole-4-carboxamide = 5-formamido-1-(5-phospho-D-ribosyl)imidazole-4-carboxamide + (6S)-5,6,7,8-tetrahydrofolate [RHEA:22192]
  IMP + H2O = 5-formamido-1-(5-phospho-D-ribosyl)imidazole-4-carboxamide [RHEA:18445]
  Evidence for the pathway: by sequence model

Sub-pathway: N(1)-(5-phospho-D-ribosyl)glycinamide from 5-phospho-alpha-D-ribose 1-diphosphate
Step 1 of 2: Amidophosphoribosyltransferase, gene purF (RHE_CH01428), UniProt P77935, EC 2.4.2.14
  5-phospho-beta-D-ribosylamine + L-glutamate + diphosphate = 5-phospho-alpha-D-ribose 1-diphosphate + L-glutamine + H2O [RHEA:14905]
  Evidence for the pathway: by sequence model

Pathway: IMP biosynthesis via de novo pathway (purine metabolism) in Rhizobium etli (strain ATCC 51251 / DSM 11541 / JCM 21823 / NBRC 15573 / CFN 42).
